gpr161a (ZFIN:ZDB-GENE-030616-58)
Organism: Danio rerio
Type: Gene Ontology causal activity model

Annotated activities:
- gpr161b acts causally upstream of or within regulation of calcium ion transport [PMID 18755178]
- gpr161b acts causally upstream of or within determination of left/right symmetry [PMID 18755178]